Protein: DCP1
Species: Saccharomyces cerevisiae S288C
Database: Gene Ontology annotations (SGD)
Regulator gene: S000005509, Dcp1p

Activated targets (1):
- DCP2 (S000005062), decapping enzyme complex catalytic subunit: target of enzyme activator activity, direct assay, PMID 16341225
